Enzyme: TIE1
Organism: Homo sapiens
Modification: phosphorylation
Protein name: Tyrosine-protein kinase receptor Tie-1

Substrates and sites (the sources may list a subunit or partner of the modifying enzyme):
1. TIE1: Tyr1117 [KEA; PMID 11865050]